Mezlocillin sodium (USP)
KEGG drug D05022

Properties
* Formula: C21H24N5O8S2. Na
* Exact mass: 561.0964
* Mol weight: 561.57

Efficacy
* Antibacterial, Cell wall biosynthesis inhibitor

Targets
* penicillin binding protein

Pathways of the targets
* Peptidoglycan biosynthesis (ko00550)

Interactions
* Drug interaction

Class
* Antibacterial
* DG01710  beta-Lactam antibiotic
* DG01713  Penicillin skeleton group
* DG01480  Penicillin
* DG01780  Extended spectrum penicillin

Classification
* Anatomical Therapeutic Chemical (ATC) classification > J ANTIINFECTIVES FOR SYSTEMIC USE > J01 ANTIBACTERIALS FOR SYSTEMIC USE > J01C BETA-LACTAM ANTIBACTERIALS, PENICILLINS > J01CA Penicillins with extended spectrum > J01CA10 Mezlocillin
* Drug groups > Antibacterial > DG01710  beta-Lactam antibiotic > DG01713  Penicillin skeleton group > DG01480  Penicillin > DG00525  Mezlocillin
* Drug groups > Antibacterial > DG01780  Extended spectrum penicillin > DG00525  Mezlocillin
* Antimicrobials > Antibacterials > Cell wall biosynthesis inhibitor, beta-lactam > Extended spectrum penicillin

Comment
* ATC code: J01CA10
* Chemical structure group: DG00525

Cross-references
* CAS: 59798-30-0
* PubChem: 47206749
* LigandBox: D05022
